Organism: Homo sapiens
Source: CORUM
Purification: anti bait coimmunoprecipitation
Reference: PMID 14660563

Subunits (3):
- NEK9 (NIMA related kinase 9): Serine/threonine-protein kinase Nek9
- SSRP1 (structure specific recognition protein 1): FACT complex subunit SSRP1
- SUPT16H (SPT16 homolog, facilitates chromatin remodeling subunit): FACT complex subunit SPT16

Complex: FACT-NEK9 complex
Nek9 forms a stable, approximately 600-kDa complex with FACT in the interphase nuclei.
Functions: G1/S transition of mitotic cell cycle; nucleus; DNA topological change; DNA-templated transcription elongation; protein phosphorylation; chromosome organization
